Enzyme class EC 3.4.12.-: Hydrolases > Acting on peptide bonds (peptidases) > Peptidylamino-acid hydrolases or acylamino-acid hydrolases

Members:

- EC 3.4.12.1: Transferred entry: 3.4.16.5 (carboxypeptidase C) and 3.4.16.6 (carboxypeptidase D)
- EC 3.4.12.2: Transferred entry: 3.4.17.1 (carboxypeptidase A)
- EC 3.4.12.3: Transferred entry: 3.4.17.2 (carboxypeptidase B)
- EC 3.4.12.4: Transferred entry: 3.4.16.2 (lysosomal Pro-Xaa carboxypeptidase)
- EC 3.4.12.5: Transferred entry: 3.5.1.28 (N-acetylmuramoyl-L-alanine amidase)
- EC 3.4.12.6: Transferred entry: 3.4.17.8 (muramoylpentapeptide carboxypeptidase)
- EC 3.4.12.7: Transferred entry: 3.4.17.3 (lysine carboxypeptidase)
- EC 3.4.12.8: Transferred entry: 3.4.17.4 (Gly-Xaa carboxypeptidase)
- EC 3.4.12.9: Deleted entry
- EC 3.4.12.10: Transferred entry: 3.4.19.9 (folate gamma-glutamyl hydrolase)
- EC 3.4.12.11: Transferred entry: 3.4.17.6 (alanine carboxypeptidase)
- EC 3.4.12.12: Transferred entry: 3.4.16.5 (carboxypeptidase C) and 3.4.16.6 (carboxypeptidase D)
- EC 3.4.12.13: Deleted entry
